Curated chemical-gene interactions, Comparative Toxicogenomics Database
Organism: Cavia porcellus

Effects on cell and tissue processes:
- the compound results in increased catecholamine secretion, in Adrenal Medulla, Cells, Cultured (PMID 32001221)

Compound: Muscarine (MeSH D009116)
